Organism: Homo sapiens
Source: CORUM
Cell line: COS cells
Purification: imaging technique
Reference: PMID 10520995

Subunits (2):
- PLXNB1 (plexin B1): Plexin-B1
- SEMA4D (semaphorin 4D): Semaphorin-4D

Complex: PlexinC1-SEMA7A complex
Functions: signaling; neuron projection development
